2,4,5-Trichlorophenoxyacetic Acid
Mesocricetus auratus, Comparative Toxicogenomics Database, MeSH D015085

2,4,5-Trichlorophenoxyacetic Acid results in increased expression of protein:
- CAT (PMID 2334865)
